An enzyme

[Reaction]
  L-arogenate + NAD+ = L-tyrosine + NADH + CO2

[Reactions in KEGG]
  L-Arogenate + NAD+ <=> L-Tyrosine + CO2 + NADH + H+ (R00732)

[Substrates]
  L-arogenate; NAD+

[Products]
  L-tyrosine; NADH; CO2

[Pathways]
  Phenylalanine, tyrosine and tryptophan biosynthesis (map00400)
  Novobiocin biosynthesis (map00401)
  Metabolic pathways (map01100)
  Biosynthesis of secondary metabolites (map01110)

Name of this enzyme: arogenate dehydrogenase
EC 1.3.1.43
Class: Oxidoreductases > Acting on the CH-CH group of donors > With NAD+ or NADP+ as acceptor
Systematic name: L-arogenate:NAD+ oxidoreductase (decarboxylating)
Also called: arogenic dehydrogenase (ambiguous); cyclohexadienyl dehydrogenase (ambiguous); pretyrosine dehydrogenase (ambiguous); L-arogenate:NAD+ oxidoreductase; arogenate dehydrogenase (NAD+)

[Comment]
  Arogenate dehydrogenases may utilize NAD+ (EC 1.3.1.43), NADP+ (EC 1.3.1.78), or both (EC 1.3.1.79). NAD+-specific enzymes have been reported from some bacteria [2] and plants [3]. Some enzymes also possess the activity of EC 1.3.1.12, prephenate dehydrogenase.

[Orthologs]
  cyclohexadieny/prephenate dehydrogenase (tyrC, K00220)
  cyclohexadieny/prephenate dehydrogenase / 3-phosphoshikimate 1-carboxyvinyltransferase (K24018)

[History]
  EC 1.3.1.43 created 1989, modified 2003, modified 2005, modified 2015

[References]
  Stenmark SL et al. Blue-green bacteria synthesise L-tyrosine by the pretyrosine pathway. Nature 247:290-2 (1974) PMID:4206476
  Byng GS et al. Variable enzymological patterning in tyrosine biosynthesis as a means of determining natural relatedness among the Pseudomonadaceae. J Bacteriol 144:247-57 (1980) PMID:7419490
  Byng G et al. Enzymology of L-tyrosine biosynthesis in corn (Zea mays). Phytochemistry 20:1289-1292 (1981)
  Mayer E et al. Purification of arogenate dehydrogenase from Phenylobacterium immobile. FEBS Lett 179:208-12 (1985) PMID:3967752
  Lingens F et al. Arogenate dehydrogenase from Phenylobacterium immobile. Methods Enzymol 142:513-518 (1987)
  Zamir LO et al. Structure of D-prephenyllactate. A carboxycyclohexadienyl metabolite from Neurospora crassa. J Biol Chem 263:17284-90 (1988) PMID:2972718
